Pathway figure: Proposed biosynthetic pathway of ARTs based on the two-polyketide-chain assembly model
Paper: Initiating polyketide biosynthesis by on-line methyl esterification. Pengwei Li, et al. Nat Commun. 2021;12:4499. PMC8302727, F2
Text mining of the figure suggests these Homo sapiens genes: ACF, ACE, ART4

Caption: The inset depicts the process that methyl groups are appended to C-5 and C-7 of the ACP-bound intermediates by β-branching system. The methyl group at C-5 is first installed on the β-carbonyl of nascent polyketide chain tethered on ACP (dark blue) in module 3, subsequently, C-7 methylation was formed on the intermediate tethered on module 4 ACP (orange) in a same manner. The absence of methyl groups at C-2, C-14, and C-18 were highlighted with points in green, blue, and purple corresponding to the inactivated domains Art11MT, Art13MT, and Art14MT, respectively. ACP acyl carrier protein, KS ketosynthase, KS0 non-elongating ketosynthase, KR ketoreductase, DH dehydratase, ER enoylreductase, MT methyltransferase, HMGS hydroxymethylglutaryl synthase.
